cis-tetradec-4-enoate (cpd16609) in ModelSEED biochemistry

Formed in:
- H2O + cis-tetradec-4-enoyl-coa <=> CoA + cis-tetradec-4-enoate (rxn12315)
Consumed in:
- ATP + CoA + cis-tetradec-4-enoate <=> PPi + AMP + cis-tetradec-4-enoyl-coa (rxn12271)